Lipoprotein biosynthesis (signal peptide cleavage) in Escherichia coli O6:K15:H31 (strain 536 / UPEC)

Class: Protein modification

Member: Lipoprotein signal peptidase, gene lspA (ECP_0025), UniProt Q0TLW4, EC 3.4.23.36
  Release of signal peptides from bacterial membrane prolipoproteins. Hydrolyzes -Xaa-Yaa-Zaa-|-(S,diacylglyceryl)Cys-, in which Xaa is hydrophobic (preferably Leu), and Yaa (Ala or Ser) and Zaa (Gly or Ala) have small, neutral side chains.
  Location: Cell inner membrane; Multi-pass membrane protein
  Function: This protein specifically catalyzes the removal of signal peptides from prolipoproteins.
  Evidence for the pathway: by sequence model
